Asparagine metabolism in Saccharomyces cerevisiae S288C
Subsystem of iMM904, a genome-scale metabolic model of Saccharomyces cerevisiae S288C. It holds 2 reactions and 5 genes.

- L-Asparagine + H2O -> L-Aspartate + Ammonium in the cytosol. L-asparaginase (EC 3.5.1.38, 3.5.5.4, 3.5.1.1), encoded by ASP1. Rhea 21017, 21019; KEGG R00485; MetaNetX MNXR96056.
- L-Asparagine + H2O -> L-Aspartate + Ammonium in the extracellular space. L asparaginase  extracellular (EC 3.5.1.38, 3.5.5.4, 3.5.1.1), encoded by ASP3-4 or ASP3-3 or ASP3-2 or ASP3-1. Rhea 21017, 21019; KEGG R00485; MetaNetX MNXR96056.